# Concentrative nucleoside transporter (CNT) (TC 2.A.41)
Organism: Homo sapiens
Source: UniProt family, family

Members (3):
SLC28A1, SLC28A2, SLC28A3